MNXR122502: RXN-8825.c

Reaction: 3-methyl-4-nitrocatechol + nitrite + NAD(+) = NADH + 2,6-dinitrotoluene + O2
Mass and charge balanced.
Compounds:
- 3-methyl-4-nitrocatechol (MNXM10061; chebi:142280), C7H7NO4, charge 0, SMILES CC1=C(O)C(O)=CC=C1[N+](=O)[O-]
- nitrite (MNXM107; chebi:16301), NO2, charge -1, SMILES O=N[O-]
- NAD(+) (MNXM8; chebi:57540), C21H26N7O14P2, charge -1, SMILES NC(=O)C1=CC=C[N+]([C@@H]2O[C@H](COP(=O)([O-])OP(=O)([O-])OC[C@H]3O[C@@H](N4C=NC5=C4N=CN=C5N)[C@H](O)[C@@H]3O)[C@@H](O)[C@H]2O)=C1
- NADH (MNXM10; chebi:57945), C21H27N7O14P2, charge -2, SMILES NC(=O)C1=CN([C@@H]2O[C@H](COP(=O)([O-])OP(=O)([O-])OC[C@H]3O[C@@H](N4C=NC5=C4N=CN=C5N)[C@H](O)[C@@H]3O)[C@@H](O)[C@H]2O)C=CC1
- 2,6-dinitrotoluene (MNXM14152; chebi:957), C7H6N2O4, charge 0, SMILES CC1=C([N+](=O)[O-])C=CC=C1[N+](=O)[O-]
- O2 (MNXM735438; chebi:15379), O2, charge 0, SMILES O=O
EC numbers: 1.14.12.23 (nitroarene dioxygenase)

The same reaction in each source database:
- MetaCyc RXN-8825: 2,6-dinitrotoluene + dioxygen + NADH => 3-methyl-4-nitrocatechol + nitrite + NAD+
- Rhea 57764: 2,6-dinitrotoluene + NADH + O2 = 3-methyl-4-nitrocatechol + nitrite + NAD(+)
- ModelSEED rxn25172 (RXN-8825.c): NADH + O2 + H+ + 2,6-DNT = NAD + Nitrite + 3-methyl-4-nitrocatechol
